Sap-r, Saposin-related (Drosophila melanogaster)
================================================

Lipid-related gene in the LIPID MAPS Proteome Database (LMP008838). Gene ID 43662. UniProt Q9Y125, Q8IMH4.

Synonyms: anon-EST:ParkEST270; Apa; BcDNA:GH08312; CG12070; DAPA; Dmel\CG12070; Ov9; P110; sap-r; Sap-R; Sapr
Map Location: 100A6-100A7
GO process: dsRNA transport (IMP); sphingolipid metabolic process (IEA)
GO component: fusome (IDA); lysosome (IEA)
Domains: Saposin; Saposin B; Saposin-like; Saposin-like type B, 1; Saposin-like type B, 2